Organism: Yersinia pestis

Sub-pathway: ADP-L-glycero-beta-D-manno-heptose from D-glycero-beta-D-manno-heptose 7-phosphate
Step 1 of 4: Bifunctional protein HldE, gene hldE (YPO0654), UniProt Q8ZI60, EC 2.7.1.167, 2.7.7.70
  D-glycero-beta-D-manno-heptose 7-phosphate + ATP = D-glycero-beta-D-manno-heptose 1,7-bisphosphate + ADP + H(+) [RHEA:27473]
  D-glycero-beta-D-manno-heptose 1-phosphate + ATP + H(+) = ADP-D-glycero-beta-D-manno-heptose + diphosphate [RHEA:27465]
  Function: Catalyzes the phosphorylation of D-glycero-D-manno-heptose 7-phosphate at the C-1 position to selectively form D-glycero-beta-D-manno-heptose-1,7-bisphosphate.
  Function: Catalyzes the ADP transfer from ATP to D-glycero-beta-D-manno-heptose 1-phosphate, yielding ADP-D-glycero-beta-D-manno-heptose.
  Evidence for the pathway: by sequence model
Step 2 of 4: D-glycero-beta-D-manno-heptose-1,7-bisphosphate 7-phosphatase, gene gmhB (YPO1074), UniProt Q8ZH37, EC 3.1.3.82
  D-glycero-beta-D-manno-heptose 1,7-bisphosphate + H2O = D-glycero-beta-D-manno-heptose 1-phosphate + phosphate [RHEA:28518]
  Cofactors: Mg(2+), Zn(2+)
  Location: Cytoplasm
  Function: Converts the D-glycero-beta-D-manno-heptose 1,7-bisphosphate intermediate into D-glycero-beta-D-manno-heptose 1-phosphate by removing the phosphate group at the C-7 position.
Step 3 of 4: Bifunctional protein HldE, gene hldE (YPO0654), UniProt Q8ZI60, EC 2.7.1.167, 2.7.7.70
  D-glycero-beta-D-manno-heptose 7-phosphate + ATP = D-glycero-beta-D-manno-heptose 1,7-bisphosphate + ADP + H(+) [RHEA:27473]
  D-glycero-beta-D-manno-heptose 1-phosphate + ATP + H(+) = ADP-D-glycero-beta-D-manno-heptose + diphosphate [RHEA:27465]
  Function: Catalyzes the phosphorylation of D-glycero-D-manno-heptose 7-phosphate at the C-1 position to selectively form D-glycero-beta-D-manno-heptose-1,7-bisphosphate.
  Function: Catalyzes the ADP transfer from ATP to D-glycero-beta-D-manno-heptose 1-phosphate, yielding ADP-D-glycero-beta-D-manno-heptose.
  Evidence for the pathway: by sequence model
Step 4 of 4: ADP-L-glycero-D-manno-heptose-6-epimerase, gene hldD (YPO0058), UniProt Q8ZJN4, EC 5.1.3.20
  ADP-D-glycero-beta-D-manno-heptose = ADP-L-glycero-beta-D-manno-heptose [RHEA:17577]
  Cofactors: NADP(+)
  Evidence for the pathway: by sequence model

Pathway: ADP-L-glycero-beta-D-manno-heptose biosynthesis (nucleotide-sugar biosynthesis) in Yersinia pestis.
